CMP-N-acetylneuraminate-beta-galactosamide-alpha-2,3-sialyltransferase 2 (gene ST3GAL2, UniProt Q16842, HMDBP11952, locus 16q22.1); also called Alpha 2,3-ST 2, Beta-galactoside alpha-2,3-sialyltransferase 2, Gal-NAc6S, Gal-beta-1,3-GalNAc-alpha-2,3-sialyltransferase, ST3Gal II, ST3GalA.2, Sialyltransferase 4B, ST3GalII, SIAT4-B

Organism: Homo sapiens
EC: 2.4.3.4, 2.4.3.2
Specific function: It may be responsible for the synthesis of the sequence NeuAc-alpha-2,3-Gal-beta-1,3-GalNAc- found in terminal carbohydrate groups of certain glycoproteins, oligosaccharides and glycolipids. SIAT4A and SIAT4B sialylate the same acceptor substrates but exhibit different Km values.

Reactions
Cytidine 5'-monophosphate-N-acetylneuraminic acid + beta-D-galactosyl-1,3-N-acetyl-alpha-D-galactosaminyl-R = Cytidine monophosphate + alpha-N-acetylneuraminyl-2,3-beta-D-galactosyl-1,3-N-acetyl-alpha-D-galactosaminyl-R (experimental data)
CMP-N-acetylneuraminate + T antigen = CMP+ (experimental data; R05913)
CMP-N-acetylneuraminate + GM1 = CMP+GD1a (experimental data; R05942)
CMP-N-acetylneuraminate + GD1b = CMP+GT1b (experimental data; R05949)
CMP-N-acetylneuraminate + GA1 = CMP+GM1b (experimental data; R05957)
CMP-N-acetylneuraminate + Galactosylgloboside = CMP+Monosialylgalactosylgloboside (experimental data; R05967)

Associated metabolites
Cytidine 5'-monophosphate-N-acetylneuraminic acid; Cytidine monophosphate

Pathways
Glycosaminoglycan biosynthesis - keratan sulfate (map00533); Glycosphingolipid biosynthesis - ganglio series (map00604); Glycosphingolipid biosynthesis - globo and isoglobo series (map00603); Mucin type O-glycan biosynthesis (map00512); protein glycosylation

Gene Ontology
Biological process: O-glycan processing; amino sugar metabolic process; keratan sulfate biosynthetic process; post-translational protein modification
Cellular component: extracellular region; Golgi cisterna membrane; Golgi membrane; integral to Golgi membrane
Molecular function: beta-galactoside (CMP) alpha-2,3-sialyltransferase activity